MNXR160701: Photons of 680nm

Reaction: Photons with 680nm wavelength (MNXM1092938) = Photons (MNXM1093995)
Not balanced or not checked.
Compounds:
- Photons with 680nm wavelength (MNXM1092938; biggM:e680)
- Photons (MNXM1093995; biggM:photon_e1)

The same reaction in each source database:
- BiGG PHOTON680 (Photons of 680nm): Photons with 680nm wavelength = Photons
